MNXR144651: diacylglycerol pyrophosphate phosphatase, yeast-specific

Reaction: 1,2-Diacylglycerol, yeast-specific (MNXM90149) + 100 phosphate (MNXM9) = Phosphatidate, yeast-specific (MNXM90650) + 100 H2O (WATER)
Not balanced or not checked.
Compounds:
- 1,2-Diacylglycerol, yeast-specific (MNXM90149; seedM:cpd15192)
- phosphate (MNXM9; chebi:43474), HO4P, charge -2, SMILES [H]OP(=O)([O-])[O-]
- Phosphatidate, yeast-specific (MNXM90650; seedM:cpd15276)
- H2O (WATER; mnx:WATER), H2O, charge 0, SMILES [H]O[H]

The same reaction in each source database:
- ModelSEED rxn09551 (diacylglycerol pyrophosphate phosphatase, yeast-specific; DAGPYP_SC): H2O + 0.01 Phosphatidate, yeast-specific = Phosphate + 0.01 1,2-Diacylglycerol, yeast-specific
